MNXR121067: reaction in the MetaNetX namespace

Reaction: (25S)-26-hydroxycholesterol + 2 a reduced ferredoxin [iron-sulfur] cluster + 2 H(+) + O2 = (25S)-26-oxocholesterol + 2 an oxidized ferredoxin [iron-sulfur] cluster + 2 H2O
Mass and charge balanced.
Compounds:
- (25S)-26-hydroxycholesterol (MNXM163947; metacycM:CPD-19070), C27H46O2, charge 0, SMILES C[C@H](CO)CCC[C@@H](C)[C@H]1CC[C@H]2[C@@H]3CC=C4C[C@@H](O)CC[C@]4(C)[C@H]3CC[C@]12C
- a reduced ferredoxin [iron-sulfur] cluster (MNXM169; metacycM:Reduced-ferredoxins), Fe2S2*8, charge 1, SMILES [*][*][Fe+2]1([*][*])[S-2][Fe+3]([*][*])([*][*])[S-2]1
- H(+) (MNXM1; mnx:PROTON), H, charge 1, SMILES [H+]
- O2 (MNXM735438; chebi:15379), O2, charge 0, SMILES O=O
- (25S)-26-oxocholesterol (MNXM163948; metacycM:CPD-19071), C27H44O2, charge 0, SMILES C[C@H](C=O)CCC[C@@H](C)[C@H]1CC[C@H]2[C@@H]3CC=C4C[C@@H](O)CC[C@]4(C)[C@H]3CC[C@]12C
- an oxidized ferredoxin [iron-sulfur] cluster (MNXM178; metacycM:Oxidized-ferredoxins), Fe2S2*8, charge 2, SMILES [*][*][Fe+3]1([*][*])[S-2][Fe+3]([*][*])([*][*])[S-2]1
- H2O (WATER; mnx:WATER), H2O, charge 0, SMILES [H]O[H]

The same reaction in each source database:
- MetaCyc RXN-17653: (25S)-26-hydroxycholesterol + 2 a reduced ferredoxin [iron-sulfur] cluster + 2 H+ + dioxygen => (25S)-26-oxocholesterol + 2 an oxidized ferredoxin [iron-sulfur] cluster + 2 H2O
